Stereoselective and Regioselective Synthesis of Heterocycles via Copper-Catalyzed Additions of Amine Derivatives and Alcohols to Alkenes
PMC5782808
